GFRA2: pathway-derived functional interactions
Reactome functional interaction network. Organism: Homo sapiens.

- GFRA2 acts on [catalysis] HRAS, KRAS, NRAS.
- GFRA2 is functionally linked, without direction, to [same complex, shared input] DOK1, DOK2, DOK4, DOK5, DOK6, FRS2, GAB1, GAB2, GDNF, GRB10, GRB2, GRB7, IRS2, MAPK7, NRTN, PDLIM7, PIK3CA, PIK3CB, PIK3CD, PIK3R1, PLCG1, PRKCA, PTPN11, RAP1GAP, RET, SHANK3, SHC1, SHC3, SOS1, SRC.